ppGpp metabolism

Source: MetaCyc pathway diagram

Identifier: PPGPPMET-PWY

Processes:
1. GTP + ATP => AMP + pppGpp
   catalysed by: RelA [plasma membrane]
2. H2O + pppGpp => phosphate + H+ + ppGpp
   catalysed by: Gpp (needs or is activated by ammonium, Mg2+) (inhibited by NaF, K+, ppGpp, Na+, pppApp)
3. ATP + GDP => ppGpp + AMP
   catalysed by: SpoT [plasma membrane]; RelA [plasma membrane] (inhibited by ppGpp [plasma membrane])
4. ppGpp + H2O => GDP + diphosphate + H+
   catalysed by: SpoT [plasma membrane] (needs or is activated by Mn2+ [plasma membrane], ATP [plasma membrane]) (inhibited by tetracycline [plasma membrane], picolinate [plasma membrane], pGpp [plasma membrane], levallorphan [plasma membrane], Li+ [plasma membrane], o-phenanthroline [plasma membrane])
5. pppGpp + H2O => H+ + GTP + diphosphate
   catalysed by: SpoT [plasma membrane]
6. GDP + ATP => GTP + ADP
   catalysed by: nucleoside diphosphate kinase; Adk; nucleoside diphosphate kinase (NDK A, NDK B); AT4G09320; Ndk
